Caption: A summary of the working hypothesis and the 5-HT synthesis pathway. (a) Working hypothesis: a local 5-hydroxytryptaminergic system in peripheral artery. (b) 5-HT synthesis pathway.
Paper: The existence of a local 5-hydroxytryptaminergic system in peripheral arteries. W Ni, et al. Br J Pharmacol. 2008 Jun;154(3):663-674. PMC2439511, F1
Pathway figure: A summary of the working hypothesis and the 5-HT synthesis pathway
